6-hydroxychlorzoxazone
Homo sapiens, Comparative Toxicogenomics Database, MeSH C039289

Interactions in context:
- [CYP2E1 mRNA results in increased metabolism of Chlorzoxazone] which results in increased chemical synthesis of 6-hydroxychlorzoxazone (PMID 29555536)
- CYP2E1 protein results in increased chemical synthesis of 6-hydroxychlorzoxazone (PMID 12401345, 15155557, 21915887)
- CYP2E1 protein results in increased hydroxylation of 6-hydroxychlorzoxazone (PMID 19900514)
- [CYP2E1 protein results in increased metabolism of Chlorzoxazone] which results in increased chemical synthesis of 6-hydroxychlorzoxazone (PMID 23669205)
- Disulfiram inhibits the reaction [CYP2E1 protein results in increased chemical synthesis of 6-hydroxychlorzoxazone] (PMID 21915887)
- Disulfiram inhibits the reaction [[CYP2E1 protein results in increased metabolism of Chlorzoxazone] which results in increased chemical synthesis of 6-hydroxychlorzoxazone] (PMID 23669205)
- Fomepizole inhibits the reaction [CYP2E1 protein results in increased chemical synthesis of 6-hydroxychlorzoxazone] (PMID 21915887)
- INS protein inhibits the reaction [stearic acid results in increased chemical synthesis of 6-hydroxychlorzoxazone] (PMID 26739624)
